Cell cycle

Organism: multiple species (generic pathway)
Source: PANTHER Pathway P00013

Cell_Cycle Pathway: An ordered series of events leading to replication of cells.

Steps (the source gives no order; links and order are inferred where one step's product is used by another), forming a cycle whose starting point here is arbitrary:

Step 1: State transition
Inputs: Cyclin B
Outputs: Cyclin B
Where:
  Cyclin B: family of Danio rerio ccnb1; Dictyostelium discoideum cycB; Drosophila melanogaster CycB
Next: step 2

Step 2: Heterodimer association
Inputs: Protein kinase subunit + Cyclin B
Outputs: Complex (Protein kinase subunit/Cyclin B) {active}
Where:
  Protein kinase subunit: family of Trypanosoma brucei brucei TREU927 Tb11.02.2210
  Complex (Protein kinase subunit/Cyclin B) {active} = complex of Cyclin B, Protein kinase subunit
Next: step 4, step 3

Step 3: State transition
Inputs: ATP + APC
Outputs: ADP + APC {active}
Catalyst: Complex (Protein kinase subunit/Cyclin B) {active}
Next: step 4

Step 4: State transition
Inputs: Complex (Protein kinase subunit/Cyclin B) {active}
Outputs: Complex (Protein kinase subunit/Cyclin B)
Catalyst: APC {active}
Where:
  Complex (Protein kinase subunit/Cyclin B) = complex of Protein kinase subunit, Cyclin B
Next: step 5, step 6

Step 5: Unknown transition
Inputs: Complex (Protein kinase subunit/Cyclin B)
Outputs: Cyclin B
Next: step 1

Step 6: Dissociation
Inputs: Complex (Protein kinase subunit/Cyclin B)
Outputs: Protein kinase subunit + Cyclin B
Next: step 2, step 7

Step 7: State transition
Inputs: Cyclin B
Outputs: (degraded)
Catalyst: Proteasome
Where:
  Proteasome: family of Homo sapiens PSMD3, PSMD4, PSMD12, PSMD14, PSME3, PSMD13, PSMD7, PSMD11; Arabidopsis thaliana RPN8A, RPN11; Bos taurus PSMD13, PSMD11, PSME3, PSMD3, PSMD14, PSMD12; Branchiostoma floridae LOC118431866; Canis lupus familiaris PSMD13, PSMD3, PSMD4, PSMD12, CNTD1; Danio rerio psme2, psmd11a, psmd11b; Drosophila melanogaster Rpn9, Rpn10; Gallus gallus PSMD14, PSME3, PSMD12; Leishmania major LMJF_21_0760; Macaca mulatta PSMD12, PSME3, PSMD3, PSMD14; Monodelphis domestica PSMD7, PSMD12, PSMD14; Mus musculus Psmd14, Psmd3, Psmd7, Psmd12, Psmd11, Psme3, Psmd13, Psmd4; Neurospora crassa OR74A rpn-6, rpn-8; Ornithorhynchus anatinus PSMD12, PSMD14; Oryza sativa Japonica Group Os05g0371200; Pan troglodytes PSMD13, PSMD3, PSME3, PSMD12, PSMD14, PSMD4, PSMD7, PSMD11; Rattus norvegicus Psmd12, Psmd14, Psmd4, Psmd7, Psmd3, Psmd13; Saccharomyces cerevisiae S288C RPN3, RPN6; Schizosaccharomyces pombe 972h- rpn3, rpn9, eif3f, rpn6, rpn8, rpn10; Strongylocentrotus purpuratus LOC580426; Trypanosoma brucei brucei TREU927 Tb10.61.0600, Tb08.12O16.130, Tb10.70.6360, Tb10.61.2180, Tb11.18.0013, Tb10.70.4510, 25N14.45

Step 8: Heterodimer association
Inputs: E2F + Rb
Outputs: Complex (Rb/E2F)
Where:
  E2F: family of Drosophila melanogaster E2f1; Xenopus tropicalis e2f3
  Complex (Rb/E2F) = complex of Rb, E2F
Next: step 10

Step 9: Heterodimer association
Inputs: Cdk4/6 + Cyclin D
Outputs: Complex (Cdk4/6/ Cyclin D) {active}
Where:
  Cdk4/6: family of Plasmodium falciparum 3D7 PF3D7_1337100
  Cyclin D: family of Homo sapiens CCND2, CCND3; Bos taurus CCND3, CCND2; Macaca mulatta CCND3; Mus musculus Ccnd3, Ccnd1; Pan troglodytes CCND3, CCND2; Rattus norvegicus Ccnd1; Strongylocentrotus purpuratus LOC373245
  Complex (Cdk4/6/ Cyclin D) {active} = complex of Cyclin D, Cdk4/6
Next: step 10

Step 10: Dissociation
Inputs: Complex (Rb/E2F)
Outputs: Rb {active} + E2F
Catalyst: Complex (Cdk4/6/ Cyclin D) {active} | Complex (Cyclin E/Cdk2) {active}
Where:
  Complex (Cyclin E/Cdk2) {active} = complex of Cdk2, Cyclin E
  Cdk2: family of Homo sapiens CINP; Macaca mulatta CINP; Mus musculus Cinp; Pan troglodytes CINP; Rattus norvegicus Cinp
  Cyclin E: family of Homo sapiens CCNE1; Danio rerio ccne1; Gallus gallus CCNE1; Macaca mulatta CCNE1; Mus musculus Ccne1; Pan troglodytes CCNE1; Rattus norvegicus Ccne1; Strongylocentrotus purpuratus LOC579860
Next: step 11

Step 11: State transition
Inputs: E2F
Outputs: E2F {active}
Catalyst: E2F {active}
Next: step 12

Step 12: Heterodimer association
Inputs: Cdk2 + Cyclin E
Outputs: Complex (Cyclin E/Cdk2) {active}
Catalyst: E2F {active}
Next: step 10

Step 13: State transition
Inputs: Pre-replication Complex
Outputs: Pre-replication Complex {active}
Catalyst: CdkC
Where:
  Pre-replication Complex: family of Homo sapiens RPA3; Macaca mulatta RPA3; Pan troglodytes RPA3
  CdkC: family of Homo sapiens CCNE1, CCNE2; Caenorhabditis elegans cye-1, ccnk-1; Macaca mulatta CCNE2, CCNE1; Mus musculus Ccne1, Ccne2; Pan troglodytes CCNE2, CCNE1; Rattus norvegicus Ccne2, Ccne1

Genes (14): CCND2, CCND3, CCNE1, CCNE2, CINP, PSMD11, PSMD12, PSMD13, PSMD14, PSMD3, PSMD4, PSMD7, PSME3, RPA3